Organism: Rhodobacter sphaeroides 2.4.1
Source: RegPrecise 3
Regulator type: Transcription factor
Regulation mode: repressor
Size: 2 genes in 2 operons
Method: comparative genomics reconstruction; positions are relative to the first gene's start codon

Regulated operons:
Operon mbfA
  Site: AATTTAGAATGACTCTAAAAA at -29 (score 5.9)
  mbfA (RSP_0850): membrane-bound ferritin
Operon ccpA
  Site: AGATTAGAATTGATCTAAGTC at -87 (score 4.9)
  ccpA (RSP_2395): Cytochrome c551 peroxidase (EC 1.11.1.5)

Regulon: Irr regulon
Biological process: Iron homeostasis
Effector: Heme
Regulator family: FUR
Regulator locus tag: RSP_3179
Regulog: Irr - Rhodobacterales
